Organism: Mus musculus

Receptors in cell-cell communication lists:
- Rora (Nuclear receptor ROR-alpha): listed by CellChatDB v2; Cholesterol signalling; non-protein signaling; PMID 12467577
- Rorc (Nuclear receptor ROR-gamma): listed by CellChatDB v2; Cholesterol signalling; non-protein signaling

Ligand: Cholesterol (made or released through Dhcr24)